Pathway: L-threonine degradation via propanoate pathway
Organism: Staphylococcus aureus (strain MRSA252)

Class: Amino-acid degradation

Sub-pathway: propanoate from L-threonine
Step 1 of 4: L-threonine dehydratase catabolic TdcB, gene tdcB (SAR1450), UniProt Q6GGX0, EC 4.3.1.19
  L-threonine = 2-oxobutanoate + NH4(+) [RHEA:22108]
  Cofactors: pyridoxal 5'-phosphate
  Regulation: Each protein molecule can bind up to four molecules of AMP, which act as an allosteric activator to the enzyme.
